Caption: Activity-dependent gene expression in neurons is regulated by distinct calcium signaling pathways. Distinct activity-dependent genomic responses may be explained by the differential activation of regulatory signaling cascades and transcription factors. (1) Ca2+ influx through L-type VDCCs and synaptically activated NMDARs binds to and activates CaM, leading to activation of the GTP-binding protein Ras and subsequent induction of the Ras/MAPK signaling pathway. Ras binds and activates the mitogen activated protein kinase kinase kinase Raf. Raf in turn phosphoyrlates and activates MEK, which phosphoyrlates and activates ERK 1 and 2. Following its translocation into the nucleus, ERK can phosphorylate intermediate kinases like RSK2, which in turn phosphorylate CREB. ERK may also phosphorylate and activate the TCF-family transcription factors, which upon forming a complex with SRF may initiate gene transcription downstream from SRF binding sites. (2) CaM activation by Ca2+ entering through NMDARs and VDCCs, but especially through L-type VDCCs, also stimulates the CaMK signal transduction cascade. Ca2+/CaM binds to and activates CaMKK. Next, CaMKK phosphorylates and activates cytoplasmic CaMKI, which can in turn translocate into the nucleus (; ). CaMKK also phosphorylates Ca2+/CaM-bound CaMKIV. CaMKIV and perhaps also CaMKI can phosphorylate the transcription factor CREB (). Stimulation of CREB-mediated transcription, however, requires the additional activation by CaMKIV of the CREB coactivator CBP. It follows that VDCC and NMDAR-mediated [Ca2+]i increases and subsequent activation of Ras/MAPK pathways are sufficient to induce TCF/SRF-dependent transcription. However, activation of CREB-dependent transcription necessitates the additional Ca2+-dependent stimulation of CaMKIV and CBP by nuclear Ca2+.
Paper: Calcium Signaling in Synapse-to-Nucleus Communication. Anna M. Hagenston, et al. Cold Spring Harb Perspect Biol. 2011 Nov;3(11):a004564. PMC3220353, Figure 2
Pathway figure: Activity-dependent gene expression in neurons is regulated by distinct calcium signaling pathways
